EC 1.1.1.B20: meso-2,3-butandiol dehydrogenase (BRENDA) (part 1 of 3)
Synonyms: (2R,3R)-2,3-butanediol dehydrogenase, 2,3-BD dehydrogenase, 2,3-butanediol dehydrogenase, 2,3-butanediol dehydrogenases, ADH-9, ARA1, BDH, BdhA, BS-BDH, BtBDH, budC, butACg, butanediol dehydrogenase, ButB, CG-BDH, Cgl2674, mbdh, meso-2,3-BD dehydrogenase, meso-2,3-BDH, meso-2,3-butanediol dehydrogenase, meso-acetoin reductase, meso-BD, meso-BDH, MF996569, More, NAD(H)-dependent meso-2,3-BDH, NAD(H)-dependent meso-2,3-butanediol dehydrogenase, PA4153, PB24_3312, PF-BDH, PF1960, PT-BDH, R,R-2,3-butanediol dehydrogenase/meso-2,3-butanediol dehydrogenase/diacetyl reductase, SmBdh
BRENDA pathways: acetoin degradation
KEGG pathways: Biosynthesis of secondary metabolites; Butanoate metabolism
MetaCyc pathways: (R,R)-butanediol biosynthesis; (R,R)-butanediol degradation; (S,S)-butanediol biosynthesis; (S,S)-butanediol degradation; meso-butanediol biosynthesis I; meso-butanediol biosynthesis II; pyruvate fermentation to (R)-acetoin I; pyruvate fermentation to (S)-acetoin

Otagiri, M.; Kurisu, G.; Ui, S.; Takusagawa, Y.; Ohkuma, M.; Kudo, T.; Kusunoki, M. Crystal structure of meso-2,3-butanediol dehydrogenase in a complex with NAD+ and inhibitor mercaptoethanol at 1.7 A resolution for understanding of chiral substrate recognition mechanisms (2001), J. Biochem., 129, 205-208.
Organisms: Klebsiella pneumoniae
Reaction and mechanism: (2R,3S)-butane-2,3-diol + NAD+ = acetoin + NADH + H+ (catalytic triad is formed by residues Ser139, Tyr 152, and Lys156)
Substrates and products: meso-2,3-butanediol + NAD+ -> acetoin + NADH + H+
Inhibitors (-): 2-mercaptoethanol (competitive)
Ki: 0.52 mM for 2-mercaptoethanol (pH 8.0, temperature not specified in the publication)
Variants: Q140I (mutation mimicking the corresponding residue in (S,S)-butanediol dehydrogenase. No activity with substrates meso-butanediol or (S,S)-butanediol); Q140I/N146F (mutation mimicking the corresponding residues in (S,S)-butanediol dehydrogenase. Poor activity with substrates meso-butanediol or (S,S)-butanediol)
Crystal structure: in complex with substrate meso-2,3-butanediol and inhibitor 2-mercaptoethanol, to 1.7 A resolution. The overall structure is similar to that of other short chain dehydrogenase/reductase enzymes, the NAD+ binding site, and the positions of catalytic residues Ser139, Tyr152, and Lys156 are also conserved. 2-Mercaptoethanol forms hydrogens bonds with residues Gln 140 and Gly 183 close to the active site, which are important but not sufficient for distiguishing stereoisomerism of a chiral substrate
Cloning: expression in Escherichia coli
Names used: meso-2,3-butanediol dehydrogenase

Ui, S.; Mimura, A.; Ohkuma, M.; Kudo, T. Formation of a chiral acetoinic compound from diacetyl by Escherichia coli expressing meso-2,3-butanediol dehydrogenase (1999), Lett. Appl. Microbiol., 28, 457-460.
Organisms: Klebsiella pneumoniae
Substrates and products: L-acetoin + NADH -> L-2,3-butanediol + NAD+
Cloning: expression in Escherichia coli
Names used: meso-2,3-butanediol dehydrogenase

Nielsen, D.R.; Yoon, S.H.; Yuan, C.J.; Prather, K.L. Metabolic engineering of acetoin and meso-2, 3-butanediol biosynthesis in E. coli (2010), Biotechnol. J., 5, 274-284.
Organisms: Escherichia coli, Saccharomyces cerevisiae
Protein: gene bdh1 [Saccharomyces cerevisiae]
Natural substrates and products: (3R)-acetoin + NADH + H+ <=> meso-2,3-butanediol + NAD+ [Saccharomyces cerevisiae]; (3R)-acetoin + NADH + H+ <=> meso-2,3-butanediol + NAD+ (low activity in vivo) [Escherichia coli]
Substrates and products: (3R)-acetoin + NADH + H+ <=> meso-2,3-butanediol + NAD+ [Escherichia coli]
Cofactors: NADH [Escherichia coli, Saccharomyces cerevisiae]
Function: evolution (phylogenetic analysis) [Escherichia coli, Saccharomyces cerevisiae]
Variants: expression of gene bdh1 from Saccharomyces cervisiae in Escherichia coi strain YYC202(DE3) ldhA-/- ilvC-/- expressing ilvBN from Escherichia coli and aldB from Lactobacillus lactis, encoding acetolactate synthase and acetolactate decarboxylase activities, respectively. Disruption of the lactate biosynthesis pathway in the strain increases pyruvate precursor availability to this strain, increased availability of NADH for acetoin reduction to meso-2,3-butanediol is the most important consequence of ldhA deletion. Optimization of 2,3-butanediol production in Escherichia coli, overview [Escherichia coli]
Cloning: gene bdh1, phylogenetic analysis, expression in Escherichia coi strain YYC202(DE3) ldhA-/- ilvC? expressing ilvBN from Escherichia coli and aldB from Lactobacillus lactis, encoding acetolactate synthase and acetolactate decarboxylase activities, respectively, disruption of the lactate biosynthesis pathway in the strain increases pyruvate precursor availability to this strain, increased availability of NADH for acetoin reduction to meso-2,3-butanediol is the most important consequence of ldhA deletion [Saccharomyces cerevisiae]; phylogenetic analysis, enzyme expression in Escherichia coli strains MG1655(DE3) and YYC202(DE3) [Escherichia coli]
Names used: 2,3-BD dehydrogenase [Escherichia coli, Saccharomyces cerevisiae]

Gonzalez, E.; Fernandez, M.R.; Marco, D.; Calam, E.; Sumoy, L.; Pares, X.; Dequin, S.; Biosca, J.A. Role of Saccharomyces cerevisiae oxidoreductases Bdh1p and Ara1p in the metabolism of acetoin and 2,3-butanediol (2010), Appl. Environ. Microbiol., 76, 670-679.
Organisms: Saccharomyces cerevisiae
Substrates and products: 2 (R,S)-acetoin + 2 NADPH + 2 H+ <=> (2S,3S)-2,3-butanediol + meso-2,3-butanediol + NADP+ (product: Ara1p is selective toward the acetoin carbonyl group, leading to an S-alcohol)
Function: physiological function (deletion of BDH1 results in an accumulation of acetoin and a diminution of 2,3-butanediol in two Saccharomyces cerevisiae strains under two different growth conditions)
Names used: ARA1

Otagiri, M.; Ui, S.; Takusagawa, Y.; Ohtsuki, T.; Kurisu, G.; Kusunoki, M. Structural basis for chiral substrate recognition by two 2,3-butanediol dehydrogenases (2010), FEBS Lett., 584, 219-223.
Organisms: Corynebacterium glutamicum
Substrates and products: (2S,3S)-2,3-butanediol + NAD+ -> (3S)-acetoin + NADH ((2S,3S)-2,3-butanediol is a poor substrate); meso-2,3-butanediol + NAD+ -> acetoin + NADH
KM: 2 mM for meso-2,3-butanediol (pH 8.0, 37°C)
Specific activity: 1.1 µmol/min/mg (mutant N146F, substrate (2S,3S)-2,3-butanediol, pH 8.0, 37°C); 2.9 µmol/min/mg (mutant Q140I/N146F/W190H, substrate (2S,3S)-2,3-butanediol, pH 8.0, 37°C); 3.1 µmol/min/mg (mutant Q140I/N146F, substrate (2,3S)-2,3-butanediol, pH 8.0, 37°C); 4.5 µmol/min/mg (mutant Q140I/N146F, substrate meso-2,3-butanediol, pH 8.0, 37°C); 5.5 µmol/min/mg (wild-type, substrate (2S,3S)-2,3-butanediol, pH 8.0, 37°C); 19.4 µmol/min/mg (mutant N146F, substrate meso-2,3-butanediol, pH 8.0, 37°C); 177 µmol/min/mg (wild-type, substrate meso-2,3-butanediol, pH 8.0, 37°C)
Variants: N146F (11% of wild-type specific activity); Q140I (trace activity below 0.1 U/mg); Q140I/N146F (poor activity); Q140I/N146F/W190H (trace activity below 0.1 U/mg with substrate meso-butanediol, 2.9 U/mg with substrate (2S,3S)-2,3-butanediol)
Names used: meso-BD

Zhang, L.; Xu, Q.; Zhan, S.; Li, Y.; Lin, H.; Sun, S.; Sha, L.; Hu, K.; Guan, X.; Shen, Y. A new NAD(H)-dependent meso-2,3-butanediol dehydrogenase from an industrially potential strain Serratia marcescens H30 (2014), Appl. Microbiol. Biotechnol., 98, 1175-1184.
Organisms: Serratia marcescens, Serratia marcescens H30
Protein: budC (H9XP47) (gene budC) [Serratia marcescens, Serratia marcescens H30]
Substrates and products: (2S,3S)-2,3-butanediol + NAD+ <=> (3S)-acetoin + NADH + H+ (low activity) [Serratia marcescens, Serratia marcescens H30]; (3R)-acetoin + NADH + H+ <=> meso-2,3-butanediol + NAD+ [Serratia marcescens, Serratia marcescens H30]; (3S)-acetoin + NADH + H+ <=> (2S,3S)-2,3-butanediol + NAD+ (at pH 9.0) [Serratia marcescens, Serratia marcescens H30]; 1,2-pentanediol + NADH + H+ -> ? (low activity) [Serratia marcescens, Serratia marcescens H30]; 1,2-propandiol + NADH + H+ -> ? (low activity) [Serratia marcescens]; diacetyl + NADH + H+ -> (3S)-acetoin + NAD+ [Serratia marcescens]; glycerol + NADH + H+ -> ? (low activity) [Serratia marcescens]; meso-2,3-butanediol + NAD+ <=> (3R)-acetoin + NADH + H+ [Serratia marcescens]; (2R,3R)-2,3-butanediol is no substrate for the enzyme [Serratia marcescens, Serratia marcescens H30]
Cofactors: NAD+ [Serratia marcescens]; NADH [Serratia marcescens]
Metals and ions: Fe2+ (enhances for oxidation and reduction reactions) [Serratia marcescens]; Mg2+ (enhances diacetyl and (3S/3R)-acetoin reduction) [Serratia marcescens]; Mn2+ (enhances diacetyl and (3S/3R)-acetoin reduction) [Serratia marcescens]
Inhibitors (-): CaCl2 [Serratia marcescens]; Fe3+ (inhibits diacetyl and (3S/3R)-acetoin reduction) [Serratia marcescens]; FeCl3 [Serratia marcescens]; NaCl [Serratia marcescens]; NH4Cl [Serratia marcescens]; ZnSO4 [Serratia marcescens]
KM: 0.97 mM for (3R)-acetoin (pH 8.0, 40°C) [Serratia marcescens]; 3.3 mM for diacetyl (pH 8.0, 40°C) [Serratia marcescens]; 4.1 mM for meso-2,3-butanediol (pH 5.0, 40°C) [Serratia marcescens]; 31.2 mM for (2S,3S)-2,3-butanediol (pH 5.0, 40°C) [Serratia marcescens]
kcat: 1.02 s-1 for (2S,3S)-2,3-butanediol (pH 5.0, 40°C) [Serratia marcescens]; 6.2 s-1 for meso-2,3-butanediol (pH 5.0, 40°C) [Serratia marcescens]; 11.5 s-1 for diacetyl (pH 8.0, 40°C) [Serratia marcescens]; 19.7 s-1 for (3R)-acetoin (pH 8.0, 40°C) [Serratia marcescens]
Function: evolution (the enzyme belongs to the shortchain dehydrogenase/reductase superfamily) [Serratia marcescens]; the enzyme possesses two conserved sequences including the coenzyme binding motif (GxxxGxG) and the active-site motif (YxxxK) [Serratia marcescens]
pH optimum: 5 (maximal activity of (3S/3R)-acetoin reduction) [Serratia marcescens]; 8 (maximal activity of diacetyl reduction and meso-2,3-butanediol oxidation) [Serratia marcescens]
Temperature optimum: 40 °C (optimum for oxidation and reduction reactions) [Serratia marcescens]
Cloning: gene budC, sequence comparisons, expression in Escherichia coli strain BL21(DE3), subcloning in Escherichia coli strain DH5alpha [Serratia marcescens]
Names used: BDH [Serratia marcescens]; NAD(H)-dependent meso-2,3-BDH [Serratia marcescens]; NAD(H)-dependent meso-2,3-butanediol dehydrogenase [Serratia marcescens]

Zhang, G.L.; Wang, C.W.; Li, C. Cloning, expression and characterization of meso-2,3-butanediol dehydrogenase from Klebsiella pneumoniae (2012), Biotechnol. Lett., 34, 1519-1523.
Organisms: Klebsiella pneumoniae, Klebsiella pneumoniae XJ-Li
Protein: gene budC [Klebsiella pneumoniae, Klebsiella pneumoniae XJ-Li]
Natural substrates and products: (3R)-acetoin + NADH + H+ <=> meso-2,3-butanediol + NAD+ [Klebsiella pneumoniae, Klebsiella pneumoniae XJ-Li]
Substrates and products: 4-methyl-2-pentanone + NADH + H+ <=> 4-methyl-2-pentanol + NAD+ (low activity) [Klebsiella pneumoniae, Klebsiella pneumoniae XJ-Li]; the enzyme is highly stereospecific, and shows no significant activities towards 2R,3R-2,3-butanediol, 1,4-butanediol, and 2S,3S-2,3-butanediol [Klebsiella pneumoniae, Klebsiella pneumoniae XJ-Li]
Cofactors: NAD+ [Klebsiella pneumoniae]; NADH [Klebsiella pneumoniae]
KM: 0.05 mM for NADH (pH 8.0-9.0, 35°C, recombinant enzyme) [Klebsiella pneumoniae]; 0.65 mM for (3R)-acetoin (pH 8.0-9.0, 35°C, recombinant enzyme) [Klebsiella pneumoniae]; 0.66 mM for NAD+ (pH 8.0-9.0, 35°C, recombinant enzyme) [Klebsiella pneumoniae]; 6 mM for 4-methyl-2-pentanone (pH 8.0-9.0, 35°C, recombinant enzyme) [Klebsiella pneumoniae]; 13 mM for meso-2,3-butanediol (pH 8.0-9.0, 35°C, recombinant enzyme) [Klebsiella pneumoniae]
Specific activity: 21 µmol/min/mg (purified reconstituted, recombinant enzyme, reduction of 4-methyl-2-pentanone, pH 8.0, 35°C) [Klebsiella pneumoniae]; 66 µmol/min/mg (purified reconstituted, recombinant enzyme, oxidation of meso-2,3-butanediol, pH 8.0, 35°C) [Klebsiella pneumoniae]; 218 µmol/min/mg (purified reconstituted, recombinant enzyme, reduction of acetoin, pH 8.0, 35°C) [Klebsiella pneumoniae]
Function: evolution (the enzyme belongs to the short chain dehydrogenase/reductase family) [Klebsiella pneumoniae]
pH optimum: 8-9 [Klebsiella pneumoniae]
Temperature optimum: 35 °C [Klebsiella pneumoniae]
Cloning: gene budC, expression in Escherichia coli strain BL21(DE3) pLys [Klebsiella pneumoniae]
Names used: meso-2,3-BDH [Klebsiella pneumoniae]

Rados, D.; Turner, D.L.; Catarino, T.; Hoffart, E.; Neves, A.R.; Eikmanns, B.J.; Blombach, B.; Santos, H. Stereospecificity of Corynebacterium glutamicum 2,3-butanediol dehydrogenase and implications for the stereochemical purity of bioproduced 2,3-butanediol (2016), Appl. Microbiol. Biotechnol., 100, 10573-10583 .
Organisms: Corynebacterium glutamicum
Substrates and products: (R)-acetoin + NADH + H+ <=> meso-2,3-butanediol + NAD+; (S)-acetoin + NADH + H+ <=> meso-2,3-butanediol + NAD+; 2 acetoin + 2 NADH + 2 H+ <=> (2S,3S)-2,3-butanediol + meso-2,3-butanediol + 2 NAD+ (racemic mixture of (3S/3R)-acetoin); NMR identification and quantification of reaction products. Meso-2,3-butanediol is the major form (over 95% of the 2,3-butanediol pool, depending on oxygen availability) produced in fermentations using a strain that overexpresses ALS/ALDC of Lactobacillus lactis and BDH of Corynebacterium glutamicum, i.e., strain DELTAaceEDELTApqoDELTAldhA(pEKEx2als,aldB,butACg)
Cofactors: NAD+; NADH
Inhibitors (-): (2S,3S)-2,3-butanediol (product inhibition); no inhibition by NAD+ at 2 mM and 5 mM
KM: 0.052 mM for (2S,3S)-2,3-butanediol (pH 10.5, 30°C, recombinant enzyme); 0.23 mM for acetoin (racemic (R/S)-acetoin, pH 7.0, 30°C, recombinant enzyme); 1.49 mM for (R)-acetoin (pH 7.0, 30°C, recombinant enzyme); 2.01 mM for meso-2,3-butanediol (pH 10.5, 30°C, recombinant enzyme)
Specific activity: 0.3 µmol/min/mg (recombinant Escherichia coli strain BL21(DE3) expressing wild-type BDH, pH 7.0, 30°C)
Function: evolution (enzyme BDH belongs to the SDR family, of enzymes); metabolism (pathways for the synthesis of 2,3-butanediol in bacteria, overview)
Variants: moe (construction and engineering of Corynebacterium glutamicum strain DELTAaceEDELTApqoDELTAldhA(pEKEx2-als,aldB,butACg). Chromosomal inactivation of the putative BDH gene butACg (cg2958) in strain DELTAaceEDELTApqoDELTAldhA. BDH activity is nearly abolished upon inactivation of butACg indicating that Corynebacterium glutamicum expresses a single BDH under the experimental conditions examined. BDH activity increases 3fold in strain DELTAaceEDELTApqoDELTAldhA(pEKEx2-als,aldB,butACg) compared to the respective control. The inactivation of butACg gene decreases the BDH activity 75fold for the DELTAaceEDELTApqoDELTAldhADELTAbutACg(pEKEx2) strain compared to strain DELTAaceEDELTApqoDELTAldhA(pEKEx2). The major form of 2,3-butanediol is meso-2,3-butandediol, and the ratio meso-2,3-BD/optically active 2,3-BD is 95:5, the main side products are glycerol, ethanol, and acetoin)
pH optimum: 7 (acetoin reduction assay at); 10.5 (2,3-butanediol oxidation assay at)
Temperature optimum: 30 °C (assay at)
Cloning: gene butACg, subcloning in Escherichia coli strain DH5alpha, recombinant expression in Escherichia coli strain BL21(DE3), coexpression with the genes encoding ALS and ALDC of Lactobacillus lactis strain MG1363
Names used: 2,3-butanediol dehydrogenase; BDH; butACg; meso-2,3-BDH

Li, L.; Zhang, L.; Li, K.; Wang, Y.; Gao, C.; Han, B.; Ma, C.; Xu, P. A newly isolated Bacillus licheniformis strain thermophilically produces 2,3-butanediol, a platform and fuel bio-chemical (2013), Biotechnol. Biofuels, 6, 123 .
Organisms: Bacillus licheniformis, Bacillus licheniformis 10-1-A
Protein: bdh (X5F726) (isolated from soil samples) [Bacillus licheniformis, Bacillus licheniformis 10-1-A]
Natural substrates and products: acetoin + NADH + H+ <=> meso-2,3-butanediol + NAD+ (racemic mixture of (3S/3R)-acetoin) [Bacillus licheniformis, Bacillus licheniformis 10-1-A]; stereoisomeric composition analysis of 2,3-butanediol produced by strain 10-1-A using gas chromatography. Strain 10-1-A produces a mixture of (2R,3R)-2,3-butanediol and meso-2,3-butanediol with a ratio of nearly 1:1. As (3R)-acetoin is the major source of (2R,3R)-2,3-butanediol and meso-2,3-butanediol, a meso-butanediol dehydrogenase and a (2R,3R)-2,3-butanediol dehydrogenase are co-present in strain 10-1-A [Bacillus licheniformis, Bacillus licheniformis 10-1-A]
Substrates and products: (3R)-acetoin + NADH + H+ <=> meso-2,3-butanediol + NAD+ [Bacillus licheniformis, Bacillus licheniformis 10-1-A]
Cofactors: NAD+ [Bacillus licheniformis]; NADH [Bacillus licheniformis]
Function: physiological function (2,3-butanediol dehydrogenase (BDH) catalyzes the interconversion between acetoin and 2,3-butanediol and is a key enzyme for 2,3-butanediol production) [Bacillus licheniformis]
Source tissue: optimization of culture conditions or strain 10-1-A and production of enzyme meso-2,3-BDH, overview [Bacillus licheniformis]
pH optimum: 7 [Bacillus licheniformis]
Temperature optimum: 50 °C [Bacillus licheniformis]
Cloning: gene bdh, DNA and amino acid sequence determination and analysis, sequence comparisons and phylogenetic analysis, functional recombinant expression in Escherichia coli [Bacillus licheniformis]
Names used: BDH [Bacillus licheniformis]; meso-BDH [Bacillus licheniformis]

Qi, G.; Kang, Y.; Li, L.; Xiao, A.; Zhang, S.; Wen, Z.; Xu, D.; Chen, S. Deletion of meso-2,3-butanediol dehydrogenase gene budC for enhanced D-2,3-butanediol production in Bacillus licheniformis (2014), Biotechnol. Biofuels, 7, 16 .
Organisms: Bacillus licheniformis, Bacillus licheniformis WX-02
Natural substrates and products: (2R,3S)-butane-2,3-diol + NAD+ <=> acetoin + NADH + H+ [Bacillus licheniformis, Bacillus licheniformis WX-02]; acetoin + NADH + H+ <=> (2R,3S)-butane-2,3-diol + NAD+ [Bacillus licheniformis, Bacillus licheniformis WX-02]
Substrates and products: (2R,3S)-butane-2,3-diol + NAD+ <=> acetoin + NADH + H+ [Bacillus licheniformis, Bacillus licheniformis WX-02]; acetoin + NADH + H+ <=> (2R,3S)-butane-2,3-diol + NAD+ [Bacillus licheniformis, Bacillus licheniformis WX-02]
Cofactors: NAD+ [Bacillus licheniformis]; NADH [Bacillus licheniformis]
Function: malfunction the budC knockout strain produces only the D-2,3-butanediol isomer with high yield and productivity. Deletion of budC gene causes a slight decrease (about 5-10%) in cell growth [Bacillus licheniformis]; physiological function budC encodes the major meso-2,3-butanediol dehydrogenase catalyzing the reversible reaction from acetoin to meso-2,3-butanediol in Bacillus licheniformis Bacillus licheniformis [Bacillus licheniformis]
Variants: generation of a mutant strain WX-02 DELTAbudC of Bacillus licheniformis with depleted budC gene that produces high yields of the D-2,3-butanediol isomer with high optimal purity Bacillus licheniformis [Bacillus licheniformis]
Temperature optimum: 37 assay at [Bacillus licheniformis]
Names used: budC [Bacillus licheniformis]; meso-2,3-butanediol dehydrogenase [Bacillus licheniformis]; meso-acetoin reductase [Bacillus licheniformis]; meso-BDH [Bacillus licheniformis]

Fu, J.; Huo, G.; Feng, L.; Mao, Y.; Wang, Z.; Ma, H.; Chen, T.; Zhao, X. Metabolic engineering of Bacillus subtilis for chiral pure meso-2,3-butanediol production (2016), Biotechnol. Biofuels, 9, 90 .
Organisms: Klebsiella pneumoniae, Klebsiella pneumoniae CICC10011
Natural substrates and products: (2R,3S)-butane-2,3-diol + NAD+ <=> acetoin + NADH + H+ [Klebsiella pneumoniae, Klebsiella pneumoniae CICC10011]; acetoin + NADH + H+ <=> (2R,3S)-butane-2,3-diol + NAD+ [Klebsiella pneumoniae, Klebsiella pneumoniae CICC10011]
Cofactors: NAD+ [Klebsiella pneumoniae]; NADH [Klebsiella pneumoniae]
Variants: Bacillus subtilis is engineered to produce chiral pure meso-2,3-BD. D-2,3-butanediol production is abolished by deleting D-2,3-butanediol dehydrogenase (EC 1.1.1.4) coding gene bdhA, and acoA gene is knocked out to prevent the degradation of acetoin, the immediate precursor of 2,3-butanediol. Next, both pta and ldh gene are deleted to decrease the accumulation of the byproducts, acetate and L-lactate. The meso-2,3-butanediol dehydrogenase coding gene from Klebsiella pneumoniae CICC10011 is introduced, as well as alsSD overexpressed in the tetra mutant (DELTAacoADELTAbdhADELTAptaDELTAldh) to achieve the efficient production of chiral meso-2,3-butanediol. Finally, the pool of NADH availability is further increased to facilitate the conversion of meso-2,3-butanediol from acetoin by overexpressing the udhA gene (coding a soluble transhydrogenase) and low dissolved oxygen control during the cultivation. Under microaerobic oxygen conditions, the best strain BSF9 produced 103.7 g/L meso-2,3-butanediol with a yield of 0.487 g/g glucose in the 5-L batch fermenter, and the titer of the main byproduct acetoin is no more than 1.1 g/L. Method optimization. The titer of meso-2,3-butanediol is almost unchanged at 37°C, 42°C, and 46°C, while the meso-2,3-butanediol productivity increases when the cultivation temperature is increased from 37°C to 46°C. The titer and productivity at 50°C decreases by 28.6% and 36.3% compared to those at 37°C [Klebsiella pneumoniae]
Cloning: gene budC, phylogenetic tree, functional recombinant expression in Bacillus subtilis strain 168 [Klebsiella pneumoniae]
Names used: budC [Klebsiella pneumoniae]; meso-2,3-BD dehydrogenase [Klebsiella pneumoniae]

Guo, Z.; Zhao, X.; He, Y.; Yang, T.; Gao, H.; Li, G.; Chen, F.; Sun, M.; Lee, J.K.; Zhang, L. Efficient (3R)-acetoin production from meso-2,3-butanediol using a new whole-cell biocatalyst with co-expression of meso-2,3-butanediol dehydrogenase, NADH oxidase and Vitreoscilla hemoglobin (2016), J. Microbiol. Biotechnol., 27, 92-100 .
Organisms: Serratia sp., Serratia sp. T241
Natural substrates and products: (2R,3S)-butane-2,3-diol + NAD+ <=> (3R)-acetoin + NADH + H+ [Serratia sp.]; (2R,3S)-butane-2,3-diol + NAD+ -> (3R)-acetoin + NADH + H+ [Serratia sp. T241]
Substrates and products: meso-2,3-BDH from Serratia sp. T241 exhibits higher catalytic efficiency compared with the meso-2,3-BDHs from Klebsiella pneumoniae strain XJ-Li and Serratia marcescens strain H30. No activity is detected for (2R,3R)-2,3-BD as substrate by meso-2,3-BDH, but meso-2,3-BDH from Serratia sp. T241 can efficiently convert (2S,3S)-2,3-BD and meso-2,3-BD into (3S)-acetoin and (3R)-acetoin, respectively, cf. EC 1.1.1.76 [Serratia sp. T241]
Cofactors: NAD+ [Serratia sp., Serratia sp. T241]; NADH [Serratia sp.]
Metals and ions: Fe2+ (activates) [Serratia sp. T241]; Mg2+ (activates) [Serratia sp. T241]; poor effects by Mn2+, Fe3+, and Ca2+ [Serratia sp. T241]
Specific activity: 2.17 µmol/min/mg (crude extracet of Escherichia coli cells expressing the enzyme from plasmid pET-mbdh-nox-vgb, pH 8.0, 22°C) [Serratia sp.]; 2.47 µmol/min/mg (crude extracet of Escherichia coli cells expressing the enzyme from plasmid pET-mbdh-nox, pH 8.0, 22°C) [Serratia sp.]; 3.32 µmol/min/mg (crude extracet of Escherichia coli cells expressing the enzyme from plasmid pET-mbdh, pH 8.0, 22°C) [Serratia sp.]; 3.32 µmol/min/mg (recombinant enzyme, pH 8.0, 22°C) [Serratia sp. T241]
Variants: efficient (3R)-acetoin production from meso-2,3-butanediol using a whole-cell biocatalyst with coexpression of Serratia sp. meso-2,3-butanediol dehydrogenase, Lactobacillus brevis NADH oxidase and Vitreoscilla sp. hemoglobin [Serratia sp.]; chiral (3R)-AC production from meso-2,3-butanediol (meso-2,3-BD) is obtained using recombinant Escherichia coli cells co-expressing meso-2,3-butanediol dehydrogenase (meso-2,3-BDH), NADH oxidase (NOX), and hemoglobin protein (VHB) from Serratia sp. T241, Lactobacillus brevis, and Vitreoscilla, respectively. The biocatalysis system of Escherichia coli/pET-mbdh-nox-vgb is developed and the bioconversion conditions are optimized. Under the optimal conditions, 86.74 g/l of (3R)-acetoin with the productivity of 3.61 g/l/h and the stereoisomeric purity of 97.89% is achieved from 93.73 g/l meso-2,3-BD using the whole-cell biocatalysis system, pH 7.0 at 30°C for 12 h. The results show the industrial potential for (3R)-acetoin production via whole-cell biocatalysis. Escherichia coli/pET-mbdh cannot produce acetoin from (2R,3R)-2,3-BD as substrate. To obtain high (3R)-acetoin productivity, a cofactor regeneration system involved in co-expression of meso-2,3-BDH and NOX enzymes from Serratia sp. T241 Lactobacillus brevis is developed in Escherichia coli. The NOX enzyme efficiently oxidizes NADH, which is formed by meso-2,3-BDH, and regenerate NAD+ for the biocatalytic process. The feasibility of (3R)-AC production from the substrate of meso-2,3-BD by whole-cell biocatalysis is conducted, method optimization, overview. A small amount of (3S)-acetoin (1.86 g/l) can also be produced from (2S,3S)-2,3-BD in the substrate 2,3-BD (2.23% of (2S,3S)-2,3-BD) by the biocatalyst [Serratia sp. T241]
pH optimum: 7 (in vivo assay at) [Serratia sp.]; 8 (assay at) [Serratia sp. T241]; 8 (in vitro assay at) [Serratia sp.]
Temperature optimum: 22 °C (assay at room temperature) [Serratia sp. T241]; 22 °C (in vitro assay at room temperature) [Serratia sp.]; 30-37 °C (in vivo assay at) [Serratia sp.]
Cloning: gene mbdh, functional coexpression of Serratia sp. meso-2,3-butanediol dehydrogenase, Lactobacillus brevis NADH oxidase and Vitreoscilla sp. hemoglobin in Escherichia coli strain BL21(DE3)/pET-mbdh-nox-vgb, construction of plasmids pET-mbdh, pET-mbdh-nox, and pET-mbdh-nox-vgb, method optimization [Serratia sp.]; gene mbdh, recombinant expression of meso-2,3-BDH in Escherichia coli strain BL21(DE3), coexpression with NADH oxidase (NOX) from Lactobacillus brevis, and hemoglobin protein (VHB) from Vitreoscilla, subcloning in Escherichia coli strain DH5alpha [Serratia sp. T241]
Names used: mbdh [Serratia sp., Serratia sp. T241]; meso-2,3-BDH [Serratia sp., Serratia sp. T241]; meso-2,3-butanediol dehydrogenase [Serratia sp.]; cf. EC 1.1.1.76 [Serratia sp. T241]

Kochius, S.; Paetzold, M.; Scholz, A.; Merkens, H.; Vogel, A.; Ansorge-Schumacher, M.; Hollmann, F.; Schrader, J.; Holtmann, D. Enantioselective enzymatic synthesis of the alpha-hydroxy ketone (R)-acetoin from meso-2,3-butanediol (2014), J. Mol. Catal. B, 103, 61-66 .
Organisms: uncultured bacterium
Natural substrates and products: meso-2,3-butanediol + NAD+ <=> (R)-acetoin + NADH + H+ (the (S)-specific ADH-9 produces (R)-acetoin by an oxidative route starting from meso-2,3-butanediol)
Substrates and products: meso-2,3-butanediol + NAD+ <=> (R)-acetoin + NADH + H+ (enantioselective enzymatic synthesis of the alpha-hydroxy ketone(R)-acetoin from meso-2,3-butanediol); reaction component identification and quantification by GC-MS. No or very poor activity with isopropanol 2-methyl-1-butanol, 2-methyl-2-butanol, 2,5-hexanediol, 1,4-butanediol
Cofactors: NAD+; NADH
Specific activity: 7.14 µmol/min/mg (crude recombinant enzyme, pH 7.0, 37°C)
Localisation: soluble
Variants: the regeneration of oxidised nicotinamide adenine dinucleotide is a key point in preparative application of dehydrogenases for the oxidative route. An electrochemical regeneration system is successfully combined with the BDH catalysed reaction. Up to 48 mM (R)-acetoin is produced in the reaction system while productivities up to 2 mM/h are reached. Possibility to apply an electrochemical system in a semi-preparative synthesis. Lyophilised recombinant ADH-9 from Escherichia coli BL21(DE3) cells is immobilized onto Amberlite FPA54 to 0.01 U per mg carrier leading to increased productivity compared to the immobilised form, method optimization
pH optimum: 7 (assay at)
Temperature optimum: 37 °C (assay at)
Cloning: ADH-9 gene is identified from a biodiversity library, recombinant expression in Escherichia coli strain BL21/(DE3)
Purification: lyophilised recombinant ADH-9 from Escherichia coli BL21(DE3) cells by immobilization onto Amberlite FPA54 to 0.01 U per mg carrier
Application: synthesis (discovery of the (S)-selective alcohol dehydrogenase enables a novel production process of (R)-acetoin from meso-2,3-butanediol)
Names used: ADH-9

Hao, W.; Ji, F.; Wang, J.; Zhang, Y.; Wang, T.; Bao, Y. Biochemical characterization of unusual meso-2,3-butanediol dehydrogenase from a strain of Bacillus subtilis (2014), J. Mol. Catal. B, 109, 184-190 .
Organisms: Bacillus subtilis, Klebsiella aerogenes, Klebsiella aerogenes KCTC 2190
Protein: EAE_17490 (A0A0H3FZT7) [Klebsiella aerogenes, Klebsiella aerogenes KCTC 2190]
Natural substrates and products: (R)-acetoin + NADH + H+ <=> meso-2,3-butanediol + NAD+ [Bacillus subtilis, Klebsiella aerogenes, Klebsiella aerogenes KCTC 2190]; meso-2,3-butanediol + NAD+ <=> (R)-acetoin + NADH + H+ [Bacillus subtilis, Klebsiella aerogenes, Klebsiella aerogenes KCTC 2190]
Substrates and products: (R)-acetoin + NADH + H+ <=> meso-2,3-butanediol + NAD+ (preferred reaction direction) [Klebsiella aerogenes, Klebsiella aerogenes KCTC 2190]; (R)-acetoin + NADPH + H+ <=> meso-2,3-butanediol + NADP+ (very low activity) [Klebsiella aerogenes, Klebsiella aerogenes KCTC 2190]; meso-2,3-butanediol + NADP+ <=> (R)-acetoin + NADPH + H+ (very low activity) [Klebsiella aerogenes]; meso-2,3-butanediol dehydrogenase (BDH) catalyzes the redox reaction between (R)-acetoin and meso-2,3-butanediol [Bacillus subtilis]; the enzyme is also active with diacetyl and NADH [Klebsiella aerogenes, Klebsiella aerogenes KCTC 2190]
Cofactors: the enzyme prefers NAD+as a coenzyme [Klebsiella aerogenes]; NAD+ [Bacillus subtilis, Klebsiella aerogenes]; NADH [Bacillus subtilis, Klebsiella aerogenes]; NADP+ (very low activity) [Klebsiella aerogenes]; NADPH (very low activity) [Klebsiella aerogenes]
KM: thermodynamics [Bacillus subtilis, Klebsiella aerogenes]
Specific activity: 2.37 µmol/min/mg (purified recombinant enzyme, pH 7.6, 37°C, substrates meso-2,3-butanediol and NADP+) [Klebsiella aerogenes]; 2.9 µmol/min/mg (purified recombinant enzyme, pH 7.6, 37°C, substrates acetoin and NADPH) [Klebsiella aerogenes]; 119.55 µmol/min/mg (purified recombinant enzyme, pH 7.6, 37°C, substrates meso-2,3-butanediol and NAD+) [Klebsiella aerogenes]; 461.67 µmol/min/mg (purified recombinant enzyme, pH 7.6, 37°C, substrates acetoin and NADH) [Klebsiella aerogenes]
Variants: D194G (site-directed mutagenesis, the mutant binds the substrate but is catalytically almost inactive. The mutant is inactive with (2S,3S)-butanediol, meso-butanediol and (2R,3R)-butanediol. D194G enzyme mutant shows a similar secondary structure compared to Enterobacter aerogenes BDH. While the mutant is highly susceptible to protease digestion compared to the wild-type enzyme. Homology modeling of the mutant enzyme, with meso-2,3-butanediol dehydrogenase from Klebsiella pneumoniae, PDB ID 1GEG, as a template, reveals that Gly194 seems to lose the hydrogen bond interactions with the surrounding residues (Gly206, Gly207 and Thr209), resulting in a putative conformational changes of mutant D194G which might be responsible for the loss of activity) [Bacillus subtilis]
pH optimum: 7.6 (assay at) [Bacillus subtilis, Klebsiella aerogenes]
Temperature optimum: 37 °C (assay at) [Bacillus subtilis, Klebsiella aerogenes]
Cloning: gene budC , recombinant expression in Escherichia coli strain BL21(DE3) [Klebsiella aerogenes]; gene budC, recombinant expression of wild-type and mutant enzymes in Escherichia coli strain BL21(DE3) [Bacillus subtilis]
Names used: BDH [Bacillus subtilis, Klebsiella aerogenes]; budC [Bacillus subtilis, Klebsiella aerogenes]; meso-2,3-BDH [Bacillus subtilis, Klebsiella aerogenes]